microRNA: hsa-miR-1976
Species: Mus musculus
Database: miRTarBase
Content: experimentally tested microRNA to target interactions; genes are those of the organism named

Weak evidence from HITS-CLIP聽, PMID 24038734 (2):
Ankrd69, Fam120c
